Reaction: S-adenosyl-L-homocysteine + Cyclopropanated methyl hydroxy keto meroacid ACP (1 cyclopropane ring) = S-adenosyl-L-methionine + Methyl hydroxy keto meroacid ACP (1 cyclopropane ring)
Not balanced or not checked.
Compounds:
- S-adenosyl-L-homocysteine (MNXM1102167; chebi:57856), C14H20N6O5S, charge 0, SMILES NC1=NC=NC2=C1N=CN2[C@@H]1O[C@H](CSCC[C@H]([NH3+])C(=O)[O-])[C@@H](O)[C@H]1O
- Cyclopropanated methyl hydroxy keto meroacid ACP (1 cyclopropane ring) (MNXM7226; biggM:mkmeroacidcyc1ACP)
- S-adenosyl-L-methionine (MNXM1363767; chebi:59789), C15H23N6O5S, charge 1, SMILES C[S+](CC[C@H]([NH3+])C(=O)[O-])C[C@H]1O[C@@H](N2C=NC3=C2N=CN=C3N)[C@H](O)[C@@H]1O
- Methyl hydroxy keto meroacid ACP (1 cyclopropane ring) (MNXM7526; biggM:mkmeroacidACP)

The same reaction in each source database:
- BiGG: S-Adenosyl-L-homocysteine + H+ + Cyclopropanated methyl hydroxy keto meroacid ACP (1 cyclopropane ring) = S-Adenosyl-L-methionine + Methyl hydroxy keto meroacid ACP (1 cyclopropane ring)
- ModelSEED: S-Adenosyl-L-methionine + methyl hydroxy keto meroacid ACP (1 cyclopropane ring) = S-Adenosyl-homocysteine + H+ + cyclopropanated methyl hydroxy keto meroacid ACP (1 cyclopropane ring)

Names: Mycolic Acid Cyclopropanation; MYC1CYC5

Source identifiers: BiGG MYC1CYC5, ModelSEED rxn10660
MetaNetX MNXR188471
